MNXR132339: beta-amylase

Reaction: alpha-maltotetraose (MNXM1104617) + beta-maltose (MNXM1106001) = maltohexaose (MNXM728029) + H2O (WATER)
Mass and charge balanced.
Compounds:
- alpha-maltotetraose (MNXM1104617; chebi:61988), C24H42O21, charge 0, SMILES OC[C@H]1O[C@H](O[C@H]2[C@H](O)[C@@H](O)[C@@H](O[C@H]3[C@H](O)[C@@H](O)[C@@H](O[C@H]4[C@H](O)[C@@H](O)[C@@H](O)O[C@@H]4CO)O[C@@H]3CO)O[C@@H]2CO)[C@H](O)[C@@H](O)[C@@H]1O
- beta-maltose (MNXM1106001; chebi:18147), C12H22O11, charge 0, SMILES OC[C@H]1O[C@H](O[C@H]2[C@H](O)[C@@H](O)[C@H](O)O[C@@H]2CO)[C@H](O)[C@@H](O)[C@@H]1O
- maltohexaose (MNXM728029; chebi:27445), C36H62O31, charge 0, SMILES O=C[C@H](O)[C@@H](O)[C@H](O[C@H]1O[C@H](CO)[C@@H](O[C@H]2O[C@H](CO)[C@@H](O[C@H]3O[C@H](CO)[C@@H](O[C@H]4O[C@H](CO)[C@@H](O[C@H]5O[C@H](CO)[C@@H](O)[C@H](O)[C@H]5O)[C@H](O)[C@H]4O)[C@H](O)[C@H]3O)[C@H](O)[C@H]2O)[C@H](O)[C@H]1O)[C@H](O)CO
- H2O (WATER; mnx:WATER), H2O, charge 0, SMILES [H]O[H]
EC numbers: 3.2.1.2 (beta-amylase)

The same reaction in each source database:
- SABIO-RK 13797: H2O + Maltohexaose = beta-Maltose + Maltotetraose
